tabersonine synthase
Rhea reaction RHEA:81307

Enzyme classification: EC 5.5.1.38, tabersonine synthase
Equation: dehydrosecodine = (-)-tabersonine
Left side:
- dehydrosecodine [dehydrosecodine(1+)]: CHEBI:146237; formula C21H25N2O2, charge 1; SMILES C=C(C(=O)OC)c1[nH]c2ccccc2c1CC[NH+]1C=C(CC)C=CC1
Right side:
- (-)-tabersonine [tabersoninium(1+)]: CHEBI:57893; formula C21H25N2O2, charge 1; SMILES CC[C@]12C=CC[NH+]3CC[C@]4(C(=C(C(=O)OC)C1)Nc1ccccc14)[C@@H]32
Reaction SMILES (left to right): C=C(C(=O)OC)C1=C(CC[NH+]2C=C(CC)C=CC2)C2=C(C=CC=C2)N1>>[H][C@]12[NH+]3CC=C[C@@]1(CC)C/C(C(=O)OC)=C1/NC4=CC=CC=C4[C@@]12CC3
Status: approved, chemically balanced.
Cross-references: MetaCyc RXN-19974; KEGG R13346

Enzymes curated in Swiss-Prot (2 proteins, 2 organisms):
- Catharanthus roseus (Madagascar periwinkle) (Vinca rosea): TS, Tabersonine synthase (A0A2P1GIW3; physiological direction left-to-right; experimental; PMID:29724909, PMID:32066966, PMID:38319969)
- Tabernanthe iboga (Iboga): TabS, Tabersonine synthase (A0A5B8X6S2; physiological direction left-to-right; experimental; PMID:31364847)

Literature: PMID:29724909, PMID:32066966, PMID:38319969
